Enzyme: L-xylulokinase
EC 2.7.1.53
Class: Transferases > Transferring phosphorus-containing groups > Phosphotransferases with an alcohol group as acceptor
Systematic name: ATP:L-xylulose 5-phosphotransferase
Also called: L-xylulokinase (phosphorylating)

## Reaction
ATP + L-xylulose = ADP + L-xylulose 5-phosphate

## Reactions in KEGG
3-Dehydro-L-gulonate + ATP <=> 3-Dehydro-L-gulonate 6-phosphate + ADP (R07127)
ATP + L-Xylulose <=> ADP + L-Xylulose 5-phosphate (R01901)

## Substrates
ATP; L-xylulose

## Products
ADP; L-xylulose 5-phosphate

## Pathways
Pentose and glucuronate interconversions (map00040)
Ascorbate and aldarate metabolism (map00053)
Metabolic pathways (map01100)

## Orthologs
L-xylulokinase (lyxK, K00880): E. coli lyxK

## History
EC 2.7.1.53 created 1972

## References
ANDERSON RL and WOOD WA. Purification and properties of L-xylulokinase. J Biol Chem 237:1029-33 (1962) PMID:13861293
